Organisms with evidence: Rhodococcus sp. AD45
Source: MetaCyc
The source copy stores no step order; order and directions below are inferred from shared metabolites.

Steps:
1. isoprene + oxygen + NADH + H+ => (3R)-3,4-epoxy-3-methylbut-1-ene + H2O + NAD+ (EC 1.14.13.69)
   enzyme: isoprene monooxygenase [Rhodococcus sp. AD45], encoded by isoD (Q9RBN9) + isoC (Q9RBP0) + isoF (Q9RBN7) + isoB (Q9RBP1) + isoE (Q9RBN8) + isoA (Q9RBP2); cofactors: binuclear non-heme iron cluster
2. (3R)-3,4-epoxy-3-methylbut-1-ene + glutathione => 2-(glutathion-S-yl)-2-methylbut-3-en-1-ol (EC 4.4.1.34)
   enzyme: 1,2-epoxy-2-methyl-3-butene--glutathione S-transferase [Rhodococcus sp. AD45], encoded by isoI (SZ00_06093)
   follows step 5
3. 2-(glutathion-S-yl)-2-methylbut-3-en-1-ol + NAD+ => 2-(glutathion-S-yl)-2-methylbut-3-enal + NADH + H+
   enzyme: 1-hydroxy-2-glutathionyl-2-methyl-3-butene dehydrogenase [Rhodococcus sp. AD45], encoded by isoH (SZ00_06094)
4. 2-(glutathion-S-yl)-2-methylbut-3-enal + H2O + NAD+ => 2-(glutathion-S-yl)-2-methylbut-3-enoate + NADH + 2 H+
   enzyme: 2-glutathionyl-2-methyl-1-oxo-3-butene dehydrogenase [Rhodococcus sp. AD45], encoded by isoH (SZ00_06094)
5. 2-(glutathion-S-yl)-2-methylbut-3-enoate + coenzyme A + ATP + a reduced unknown electron carrier => 2-methyl-3-butenoyl-CoA + glutathione + ADP + phosphate + an oxidized unknown electron carrier
   no enzyme is linked to this step in the database
6. 2-methyl-3-butenoyl-CoA + a reduced unknown electron carrier => 2-methylbutanoyl-CoA + an oxidized unknown electron carrier
   no enzyme is linked to this step in the database

Genes (8): isoD, isoC, isoF, isoB, isoE, isoA, isoI, isoH

This is the pathway isoprene degradation

Identifier: PWY-7777
Pathway class: Alkene Degradation
Expected taxonomic range: Bacteria
